EC 2.6.1.30: pyridoxamine-pyruvate transaminase (BRENDA)
Reaction: pyridoxamine + pyruvate = pyridoxal + L-alanine
Class: Transferases > Transferring nitrogenous groups > Transaminases
Synonyms: aminotransferase, pyridoxamine-pyruvate, PM-pyruvate transaminase, PPAT, pyridoxamine-pyruvate aminotransferase, pyridoxamine-pyruvic transaminase
KEGG pathways: Microbial metabolism in diverse environments; Vitamin B6 metabolism
MetaCyc pathways: vitamin B6 degradation I

Wada, H.; Snell, E.E. Enzymatic transamination pf pyridoxamine. II. Crystalline pyridoxamine-pyruvate transaminase (1962), J. Biol. Chem., 237, 133-137.
Organisms: Pseudomonas sp.
Natural substrates and products: pyridoxamine + pyruvate <=> pyridoxal + L-alanine (oxaloacetate and several other keto acids tested cannot replace pyruvate as amino group acceptor)
Cofactors: pyridoxal 5'-phosphate is not required for activity
Activators (+): phosphate is neither essential nor inhibitory
Inhibitors (-): phosphate is neither essential nor inhibitory
KM: 0.043 mM for pyridoxamine (pH 8.5, 37°C); 0.1 mM for pyruvate (pH 8.5, 37°C)
Specific activity: 7.3 µmol/min/mg (purified enzyme)
pH optimum: 8.5
Temperature optimum: 37 °C (assay at)
Thermal stability: 70 °C (10 min, stable)
Crystal structure: addition of saturated ammonium sulfate solution to the concentrated protein solution until the first permanent turbidity appears, several days at 5°C

Ayling, J.E.; Snell, E.E. Relation of structure to activity of pyridoxal analogs as substrates for pyridoxamine pyruvate transaminase (1968), Biochemistry, 7, 1626-1636.
Organisms: Pseudomonas sp.
Natural substrates and products: pyridoxamine + pyruvate <=> pyridoxal + L-alanine
Substrates and products: 2-norpyridoxal + L-alanine <=> 2-norpyridoxamine + pyruvate; 3-hydroxypyridine-4-aldehyde + L-alanine <=> 3-hydroxy-4-aminomethylpyridine + pyruvate; 5-deoxypyridoxal + L-alanine <=> 5-deoxypyridoxamine + pyruvate; not active with: 3-deoxypyridoxal, pyridine-4-aldehyde, O-methylpyridoxal, 4-nitrosalicylaldehyde; omega-methylpyridoxal + L-alanine <=> omega-methylpyridoxamine + pyruvate (i.e. 3-hydroxy-5-hydroxymethyl-2-ethylpyridine-4-carboxaldehyde)
Inhibitors (-): 3-Deoxypyridoxal (inhibits pyridoxamine formation from pyridoxal + alanine); 4-Nitrosalicylaldehyde (inhibits pyridoxamine formation from pyridoxal + alanine); N-Methylpyridoxal (inhibits pyridoxamine formation from pyridoxal + alanine); O-Methylpyridoxal (inhibits pyridoxamine formation from pyridoxal + alanine); Pyridine-4-aldehyde (inhibits pyridoxamine formation from pyridoxal + alanine)
KM: kinetics; 0.009 mM for 5-Deoxypyridoxal (pH 8.9, 25°C); 0.012 mM for pyridoxal (pH 8.9, 25°C); 0.013 mM for pyridoxamine (pH 8.9, 25°C); 0.014 mM for 5-Deoxypyridoxamine (pH 8.9, 25°C); 0.16 mM for 2-Norpyridoxamine (pH 8.9, 25°C); 0.35 mM for pyruvate (with 3-hydroxy-4-aminomethylpyridine, pH 8.9, 25°C); 0.35 mM for pyridoxamine (with 3-hydroxy-4-aminomethylpyridine, pH 8.9, 25°C); 0.4 mM for pyruvate (with omega-methylpyridoxamine, pH 8.9, 25°C); 0.42 mM for pyruvate (with 5-deoxypyridoxamine, pH 8.9, 25°C); 0.52 mM for pyruvate (with 2-norpyridoxamine, pH 8.9, 25°C); 0.58 mM for L-alanine (with omega-methylpyridoxal, pH 8.9, 25°C); 0.59 mM for 2-norpyridoxal (pH 8.9, 25°C); 0.89 mM for 3-hydroxypyridine-4-aldehyde (pH 8.9, 25°C); 1.3 mM for omega-methylpyridoxal (pH 8.9, 25°C); 1.6 mM for L-alanine (with pyridoxal, pH 8.9, 25°C); 1.9 mM for L-alanine (with 5-deoxypyridoxal, pH 8.9, 25°C); 2.7 mM for L-alanine (with 2-norpyridoxal, pH 8.9, 25°C); 7.4 mM for pyruvate (with 3-hydroxy-4-aminomethylpyridine, pH 8.9, 25°C); 64.5 mM for L-alanine (with 3-hydroxypyridine-4-aldehyde, pH 8.9, 25°C)

Ford, J.B. Effect of pH and temperature on kinetic parameters of pyridoxamine-pyruvate transaminase (1978), J. Ala. Acad. Sci., 49, 16-30.
Organisms: Soil bacterium
Natural substrates and products: pyridoxamine + pyruvate <=> pyridoxal + L-alanine
Substrates and products: 5-deoxypyridoxal + L-alanine -> 5-deoxypyridoxamine + pyruvate
KM: effect of pH on kinetic parameters
pH range: 7-10

Gilmer, P.J.; McIntire, W.S.; Kirsch, J.F. Pyridoxamine-pyruvate transaminase. 1. Determination of the active site stoichiometry and the pH dependence of the dissociation constant for 5-deoxypyridoxal (1977), Biochemistry, 16, 5241-5246.
Organisms: Pseudomonas sp.
Natural substrates and products: enzyme is part of the degradative pathway for vitamin B6 compounds utilized by Pseudomonas sp. MA-1; pyridoxamine + pyruvate <=> pyridoxal + L-alanine
Substrates and products: determination of the active site stoichiometry and the pH dependence of the dissociation constant for 5'-deoxypyridoxal
Metals and ions: K+ (activates)
KM: kinetics
Temperature optimum: 37 °C (assay at)
Stability: K+ stabilizes
Storage: loss of activity within 12 h at 25°C in sodium phosphate buffer, but is stable in potassium buffer under the same conditions

Gilmer, P.J.; Kirsch, J.F. Pyridoxamine-pyruvate transaminase. 2. Temperature-jump and stopped-flow kinetic investigation of the rates and mechanism of the reaction of 5-deoxypyridoxal with the enzyme (1977), Biochemistry, 16, 5246-5253.
Organisms: Pseudomonas sp.
Reaction and mechanism: pyridoxamine + pyruvate = pyridoxal + L-alanine (mechanism)
Natural substrates and products: pyridoxamine + pyruvate <=> pyridoxal + L-alanine
Substrates and products: temperature-jump and stopped-flow kinetic investigation of the rate and mechanism of the reaction of 5'-deoxy-pyridoxal with the enzyme
KM: kinetics
Temperature optimum: 25 °C (assay at)

Yanee, T.; Suwanna, N.; Sineenat, S. Vitamin B6 degradation by pyridoxamine-pyruvate transaminase and pyridoxine 4-oxidase from Ochrobactrum anthropi- and Enterobacter cloacae-like bacteria (2005), Science Asia, 31, 307-311.
Organisms: Brucella anthropi
Protein: Gram-negative bacillus isolate T2, 99.9% related to Ochrobactrum anthropi
Substrates and products: pyridoxamine + pyruvate -> pyridoxal + L-alanine
Cofactors: pyridoxal 5'-phosphate
Specific activity: 0.00631 µmol/min/mg (at 30°C)
Names used: PM-pyruvate transaminase; pyridoxamine-pyruvate aminotransferase

Yoshikane, Y.; Yokochi, N.; Ohnishi, K.; Hayashi, H.; Yagi, T. Molecular cloning, expression and characterization of pyridoxamine-pyruvate aminotransferase (2006), Biochem. J., 396, 499-507.
Organisms: Mesorhizobium loti, Mesorhizobium loti MAFF303099
Protein: ppaT (Q988B8) [Mesorhizobium loti]
Substrates and products: (S)-2-aminobutyrate + pyruvate -> ? ((S)-2-aminobutyrate is a poor substrate) [Mesorhizobium loti, Mesorhizobium loti MAFF303099]; the enzyme shows less than 0.5% of the activity of pyridoxamine towards pyridoxamine 5'-phosphate (3.3 mM) with pyruvate as the amino acceptor, the enzyme shows less than 0.5% of the activity of pyruvate towards 2-oxoglutarate, 3-hydroxypyruvate, indol-pyruvate, phenylpyruvate, 3-methyl-2-oxobutyrate and 4-hydroxyphenylpyruvate when they are used at 10 mM [Mesorhizobium loti, Mesorhizobium loti MAFF303099]; pyridoxamine + 2-oxobutyrate -> ? [Mesorhizobium loti, Mesorhizobium loti MAFF303099]; pyridoxamine + 2-oxobutyrate <=> pyridoxal + (S)-2-aminobutyrate (poor substrate) [Mesorhizobium loti]; pyridoxamine + pyruvate -> pyridoxal + L-alanine [Mesorhizobium loti, Mesorhizobium loti MAFF303099]; pyridoxamine + pyruvate <=> pyridoxal + L-alanine [Mesorhizobium loti]
Cofactors: pyridoxal 5'-phosphate-independent enzyme [Mesorhizobium loti]
Inhibitors (-): hydroxylamine (10 mM), phenylhydrazine (1 mM) and sodium borohydride (1 mM) do not inactivate the enzyme [Mesorhizobium loti]
KM: 0.044 mM for pyridoxamine [Mesorhizobium loti]; 0.044 mM for pyridoxamine (30°C, pH 9.0) [Mesorhizobium loti]; 0.059 mM for pyridoxal [Mesorhizobium loti]; 0.059 mM for pyridoxal (30°C, pH 9.0) [Mesorhizobium loti]; 0.34 mM for pyruvate [Mesorhizobium loti]; 0.34 mM for pyruvate (30°C, pH 9.0) [Mesorhizobium loti]; 7.1 mM for 2-oxobutyrate [Mesorhizobium loti]; 7.1 mM for 2-oxobutyrate (30°C, pH 9.0) [Mesorhizobium loti]; 11 mM for L-alanine [Mesorhizobium loti]; 11 mM for L-alanine (30°C, pH 9.0) [Mesorhizobium loti]; 20 mM for (S)-2-aminobutyrate [Mesorhizobium loti]; 20 mM for (S)-2-aminobutyrate (30°C, pH 9.0) [Mesorhizobium loti]
kcat: 2-8 s-1 for pyridoxamine [Mesorhizobium loti]; 2-8 s-1 for pyridoxamine (30°C, pH 9.0) [Mesorhizobium loti]; 9 s-1 for (S)-2-aminobutyrate [Mesorhizobium loti]; 9 s-1 for (S)-2-aminobutyrate (30°C, pH 9.0) [Mesorhizobium loti]; 24 s-1 for 2-oxobutyrate [Mesorhizobium loti]; 24 s-1 for 2-oxobutyrate (30°C, pH 9.0) [Mesorhizobium loti]; 29 s-1 for pyruvate [Mesorhizobium loti]; 29 s-1 for pyruvate (30°C, pH 9.0) [Mesorhizobium loti]; 41 s-1 for L-alanine [Mesorhizobium loti]; 41 s-1 for pyridoxal [Mesorhizobium loti]; 41 s-1 for L-alanine (30°C, pH 9.0) [Mesorhizobium loti]; 41 s-1 for pyridoxal (30°C, pH 9.0) [Mesorhizobium loti]
Variants: C198A (enzyme shows the same specific activity as that of the wild type enzyme) [Mesorhizobium loti]; C198A (shows activity of the wild type enzyme) [Mesorhizobium loti]; K197L (mutant enzyme shows no activity) [Mesorhizobium loti]; K197L (shows no activity) [Mesorhizobium loti]
Subunits: homotetramer (4 * 41000, SDS-PAGE) [Mesorhizobium loti]; homotetramer (4 * 41589, calculated from amino acid sequence) [Mesorhizobium loti]; tetramer (4 * 41000, SDS-PAGE) [Mesorhizobium loti]; tetramer (4 * 41589, calculated from sequence) [Mesorhizobium loti]
Molecular weight: 41000 Da (4 * 41000, SDS-PAGE) [Mesorhizobium loti]; 41589 Da (4 * 41589, calculated from amino acid sequence) [Mesorhizobium loti]; 41589 Da (4 * 41589, calculated from sequence) [Mesorhizobium loti]; 154000 Da (gel filtration) [Mesorhizobium loti]
pH optimum: 9.5 (estimated based on the Km and kcat values) [Mesorhizobium loti]
Temperature optimum: 70 °C (at pH 9, 100 mM borate/KOH buffer) [Mesorhizobium loti]; 70 °C (in 100 mM borate/KOH buffer pH 9.0) [Mesorhizobium loti]
Temperature range: 30-80 °C (30: 17% of maximal activity, 80°C: 3% of maximal activity) [Mesorhizobium loti]
Thermal stability: 30-80 °C (17% and 3% of the maximal activity is observed at 30°C and 80°C, respectively) [Mesorhizobium loti]
Cloning: expressed in Escherichia coli strains JM109 and BL21(DE3) [Mesorhizobium loti]; expression in Escherichia coli [Mesorhizobium loti]
Purification: partial [Mesorhizobium loti]; partial, QA52 column chromatography and butyl-Toyopearl column chromatography [Mesorhizobium loti]
Names used: PPAT [Mesorhizobium loti]; pyridoxamine-pyruvate aminotransferase [Mesorhizobium loti]

Yoshikane, Y.; Yokochi, N.; Yamasaki, M.; Mizutani, K.; Ohnishi, K.; Mikami, B.; Hayashi, H.; Yagi, T. Crystal structure of pyridoxamine-pyruvate aminotransferase from Mesorhizobium loti MAFF303099 (2008), J. Biol. Chem., 283, 1120-1127.
Organisms: Mesorhizobium loti, Mesorhizobium loti MAFF303099
Protein: ppaT (Q988B8) [Mesorhizobium loti, Mesorhizobium loti MAFF303099]
Reaction and mechanism: pyridoxamine + pyruvate = pyridoxal + L-alanine (enzyme first binds pyridoxamine and then forms a Michaelis complex with the incoming pyruvate. The ketimine is formed through nucleophilic attack of the N-4' atom of pyridoxamine on the alpha-carbon atom of pyruvate, which is followed by the release of a water molecule. The stereospecific 1,3-prototropic shift between the ketimine and external aldimine via the quinonoid intermediate is accomplished through general base catalysis by Lys197. Pyridoxal and L-alanine are formed from the external aldimine and released from enzyme) [Mesorhizobium loti]
Substrates and products: pyridoxamine + pyruvate -> pyridoxal + L-alanine [Mesorhizobium loti, Mesorhizobium loti MAFF303099]; pyridoxamine 5'-phosphate + pyruvate -> pyridoxal 5'-phosphate + L-alanine [Mesorhizobium loti, Mesorhizobium loti MAFF303099]
Cofactors: pyridoxal 5'-phosphate (the bulky side chain of Glu68 interferes with the binding of the phosphate moiety of pyridoxal 5'-phosphate and makes the enzyme specific to pyridoxal) [Mesorhizobium loti]
KM: 0.044 mM for pyridoxamine (wild-type, pH 9.0, 30°C) [Mesorhizobium loti]; 0.1 mM for pyridoxamine (mutant R336A, pH 9.0, 30°C) [Mesorhizobium loti]; 0.34 mM for pyruvate (wild-type, pH 9.0, 30°C) [Mesorhizobium loti]; 1.3 mM for pyridoxamine (mutant E68A, pH 9.0, 30°C) [Mesorhizobium loti]; 2.5 mM for pyridoxamine (mutant E68G, pH 9.0, 30°C) [Mesorhizobium loti]; 3.4 mM for pyridoxamine 5'-phosphate (mutant E68A, pH 9.0, 30°C) [Mesorhizobium loti]; 6.9 mM for pyruvate (mutant R336A, pH 9.0, 30°C) [Mesorhizobium loti]
kcat: 0.062 s-1 for pyridoxamine 5'-phosphate (mutant E68G, pH 9.0, 30°C) [Mesorhizobium loti]; 0.22 s-1 for pyridoxamine 5'-phosphate (mutant E68A, pH 9.0, 30°C) [Mesorhizobium loti]; 0.77 s-1 for pyridoxamine (mutant E68G, pH 9.0, 30°C) [Mesorhizobium loti]; 0.78 s-1 for pyridoxamine (mutant E68A, pH 9.0, 30°C) [Mesorhizobium loti]; 2-8 s-1 for pyridoxamine (mutant R336A, pH 9.0, 30°C) [Mesorhizobium loti]; 2-8 s-1 for pyridoxamine (wild-type, pH 9.0, 30°C) [Mesorhizobium loti]
Variants: E68A (low pyridoxamine 5'-phosphate:pyruvate aminotransferase activity, decrease in activity towards pyridoxamine) [Mesorhizobium loti]; E68G (low pyridoxamine 5'-phosphate:pyruvate aminotransferase activity, decrease in activity towards pyridoxamine) [Mesorhizobium loti]; R336A (significant decrease in affinity for pyruvate) [Mesorhizobium loti]
Crystal structure: native enzyme, space group P43212, diffraction to 2.0 A resolution. Complexes with pyridoxamine, pyridoxal, and pyridoxyl-L-alanine at 1.7 A, 1.7 A, and 2.0 A resolution, respectively. Enzyme is a homotetramer and each subunit is composed of a large N-terminal domain, consisting of seven beta-sheets and eight alpha-helices, and a smaller C-terminal domain, consisting of three beta-sheets and four alpha-helices. The substrate pyridoxal is bound through an aldimine linkage to Lys197 in the active site. The carboxylate group of the substrate amino/keto acid is hydrogen-bonded to Arg336 and Arg345 [Mesorhizobium loti]
Cloning: expression in Escherichia coli [Mesorhizobium loti]

Nishimura, S.; Nagano, S.; A Crai, C.; Yokochi, N.; Yoshikane, Y.; Ge, F.; Yagi, T. Determination of individual vitamin B(6) compounds based on enzymatic conversion to 4-pyridoxolactone (2008), J. Nutr. Sci. Vitaminol., 54, 18-24.
Organisms: Mesorhizobium loti
Protein: ppaT (Q988B8)
Application: analysis (determination method for individual natural vitamin B6 compounds. Compounds are specifically converted into 4-pyridoxolactone by pyridoxal 4-dehydrogenase and coupling reactions involving pyridoxine 4-oxidase, pyridoxal 4-dehydrogenase, or pyridoxamine-pyruvate aminotransferase and pyridoxal 4-dehydrogenase. Application of method for analysis of food samples)

Yoshikane, Y.; Tamura, A.; Yokochi, N.; Ellouze, K.; Yamamura, E.; Mizunaga, H.; Fujimoto, N.; Sakamoto, K.; Sawa, Y.; Yagi, T. Engineering Mesorhizobium loti pyridoxamine-pyruvate aminotransferase for production of pyridoxamine with L-glutamate as an amino donor (2010), J. Mol. Catal. B, 67, 104-110.
Organisms: Mesorhizobium loti
Protein: ppaT (Q988B8)
Substrates and products: pyridoxamine + 2-oxoglutarate <=> pyridoxal + L-glutamate; pyridoxamine + pyruvate <=> pyridoxal + L-alanine
KM: 8.8 mM for 2-oxoglutarate (Y35H/V70R/F247C mutant protein, pH 9.0, 30°C); 12.6 mM for 2-oxoglutarate (Y35H/V70K mutant protein, pH 9.0, 30°C); 17.2 mM for 2-oxoglutarate (M2T/Y35H/V70K/E212G mutant protein, pH 9.0, 30°C); 21.1 mM for 2-oxoglutarate (M2T/Y35H/V70K mutant protein, pH 9.0, 30°C); 29.3 mM for L-glutamate (Y35H/V70K mutant protein, pH 9.0, 30°C); 42.4 mM for L-glutamate (Y35H/V70R/F247C mutant protein, pH 9.0, 30°C); 44.2 mM for L-glutamate (M2T/Y35H/V70K mutant protein, pH 9.0, 30°C); 51 mM for L-glutamate (M2T/Y35H/V70K/E212G mutant protein, pH 9.0, 30°C); 61.3 mM for 2-oxoglutarate (V70R/F247C mutant protein, pH 9.0, 30°C); 77.3 mM for 2-oxoglutarate (M2T/V70K mutant protein, pH 9.0, 30°C); 80.1 mM for 2-oxoglutarate (wild type protein, pH 9.0, 30°C); 102.6 mM for 2-oxoglutarate (V70K mutant protein, pH 9.0, 30°C); 106.8 mM for 2-oxoglutarate (M2T/V70K/E212G mutant protein, pH 9.0, 30°C); 110.3 mM for 2-oxoglutarate (V70K/E212G mutant protein, pH 9.0, 30°C); 123.4 mM for L-glutamate (wild type protein, pH 9.0, 30°C); 133.5 mM for L-glutamate (V70R/F247C mutant protein, pH 9.0, 30°C); 142 mM for L-glutamate (V70K mutant protein, pH 9.0, 30°C)
kcat: 1.5 s-1 for L-glutamate (wild type protein, pH 9.0, 30°C); 1.9 s-1 for 2-oxoglutarate (wild type protein, pH 9.0, 30°C); 2.7 s-1 for L-glutamate (V70K mutant protein, pH 9.0, 30°C); 2.9 s-1 for L-glutamate (Y35H/V70K mutant protein, pH 9.0, 30°C); 3 s-1 for L-glutamate (M2T/Y35H/V70K/E212G mutant protein, pH 9.0, 30°C); 3.1 s-1 for L-glutamate (M2T/Y35H/V70K mutant protein, pH 9.0, 30°C); 3.5 s-1 for 2-oxoglutarate (M2T/Y35H/V70K mutant protein, pH 9.0, 30°C); 3.9 s-1 for 2-oxoglutarate (M2T/V70K mutant protein, pH 9.0, 30°C); 4 s-1 for 2-oxoglutarate (M2T/Y35H/V70K/E212G mutant protein, pH 9.0, 30°C); 4.1 s-1 for 2-oxoglutarate (V70K mutant protein, pH 9.0, 30°C); 4.4 s-1 for L-glutamate (V70R/F247C mutant protein, pH 9.0, 30°C); 4.6 s-1 for 2-oxoglutarate (M2T/V70K/E212G mutant protein, pH 9.0, 30°C); 4.6 s-1 for 2-oxoglutarate (V70K/E212G mutant protein, pH 9.0, 30°C); 5.2 s-1 for 2-oxoglutarate (Y35H/V70K mutant protein, pH 9.0, 30°C); 6.4 s-1 for L-glutamate (Y35H/V70R/F247C mutant protein, pH 9.0, 30°C); 8.1 s-1 for 2-oxoglutarate (Y35H/V70R/F247C mutant protein, pH 9.0, 30°C); 9.1 s-1 for 2-oxoglutarate (V70R/F247C mutant protein, pH 9.0, 30°C)
kcat/KM: 0.012 mM-1 s-1 for L-glutamate (wild type protein, pH 9.0, 30°C); 0.019 mM-1 s-1 for L-glutamate (V70K mutant protein, pH 9.0, 30°C); 0.023 mM-1 s-1 for 2-oxoglutarate (wild type protein, pH 9.0, 30°C); 0.033 mM-1 s-1 for L-glutamate (V70R/F247C mutant protein, pH 9.0, 30°C); 0.04 mM-1 s-1 for 2-oxoglutarate (V70K mutant protein, pH 9.0, 30°C); 0.042 mM-1 s-1 for 2-oxoglutarate (V70K/E212G mutant protein, pH 9.0, 30°C); 0.043 mM-1 s-1 for 2-oxoglutarate (M2T/V70K/E212G mutant protein, pH 9.0, 30°C); 0.05 mM-1 s-1 for 2-oxoglutarate (M2T/V70K mutant protein, pH 9.0, 30°C); 0.058 mM-1 s-1 for L-glutamate (M2T/Y35H/V70K/E212G mutant protein, pH 9.0, 30°C); 0.07 mM-1 s-1 for L-glutamate (M2T/Y35H/V70K mutant protein, pH 9.0, 30°C); 0.1 mM-1 s-1 for L-glutamate (Y35H/V70K mutant protein, pH 9.0, 30°C); 0.148 mM-1 s-1 for 2-oxoglutarate (V70R/F247C mutant protein, pH 9.0, 30°C); 0.152 mM-1 s-1 for L-glutamate (Y35H/V70R/F247C mutant protein, pH 9.0, 30°C); 0.167 mM-1 s-1 for 2-oxoglutarate (M2T/Y35H/V70K mutant protein, pH 9.0, 30°C); 0.234 mM-1 s-1 for 2-oxoglutarate (M2T/Y35H/V70K/E212G mutant protein, pH 9.0, 30°C); 0.408 mM-1 s-1 for 2-oxoglutarate (Y35H/V70K mutant protein, pH 9.0, 30°C); 0.916 mM-1 s-1 for 2-oxoglutarate (Y35H/V70R/F247C mutant protein, pH 9.0, 30°C)
Variants: M2T/V70K (M2: surface residue); M2T/V70K/E212G (E212: surface residue); M2T/Y35H/V70K (Y35: active site residur); M2T/Y35H/V70K/E212G (E212: surface residue); V70K (active site residue, increase in reactivity toward 2-oxoglutarate); V70K/E212G (E212: surface residue); V70R (active site residue, elimination of activity); V70R/F247C (F247: hydrophobic core residue); Y35H/V70K (active site residues); Y35H/V70R/F247C (F247: hydrophobic core residue)
Subunits: homotetramer (4 * 41000, SDS-PAGE, gel filtration)
Molecular weight: 41000 Da (4 * 41000, SDS-PAGE, gel filtration); 154000 Da (gel filtration)
Cloning: expressed in Escherichia coli BL21(DE3)
Purification: hydrophobic interaction chromatography, gel filtration
Names used: pyridoxamine-pyruvate aminotransferase (pyridoxamine-2-oxoglutarate aminotransferase activity)

Huang, S.; Zhang, J.; Wu, M.; Wu, Q.; Huang, L. Enzymatic transamination of pyridoxamine in tobacco plants (2013), Plant Sci., 212, 55-59.
Organisms: Nicotiana tabacum
Substrates and products: no substrate: oxaloacetate, hydroxypyruvate and phenylpyruvate; pyridoxal + L-alanine -> pyridoxamine + pyruvate; pyridoxamine + pyruvate <=> pyridoxal + L-alanine
Inhibitors (-): not inhibitory: hydroxylamine, phenylhydrazine and sodium borohydride
KM: 0.09 mM for pyridoxamine (pH 8.5, 37°C); 0.31 mM for pyruvate (pH 8.5, 37°C)
Source tissue: leaf
Subunits: x * 32000, SDS-PAGE
Molecular weight: 32000 Da (x * 32000, SDS-PAGE)
pH optimum: 8.5
Temperature optimum: 50 °C
Purification: from tobacco leaf

Yamamura, E.T. Bioconversion of pyridoxine to pyridoxamine through pyridoxal using a Rhodococcus expression system (2019), J. Biosci. Bioeng., 127, 79-84 .
Organisms: Mesorhizobium japonicum, Mesorhizobium japonicum CECT 9101, Mesorhizobium japonicum LMG 29417
Protein: ppaT (Q988B8) (i.e. Mesorhizobium loti strain MAFF 303099) [Mesorhizobium japonicum, Mesorhizobium japonicum CECT 9101, Mesorhizobium japonicum LMG 29417]
Natural substrates and products: pyridoxamine + pyruvate -> pyridoxal + L-alanine [Mesorhizobium japonicum, Mesorhizobium japonicum LMG 29417, Mesorhizobium japonicum CECT 9101]
Variants: pyridoxamine is produced from pyridoxine by bioconversion using a Rhodococcus expression system. Approximately 450 mM pyridoxal are produced from 500 mM pyridoxine using recombinant Rhodococcus erythropolis expressing the pyridoxine 4-oxidase gene derived from Mesorhizobium loti. In the bioconversion of pyridoxal to pyridoxamine using recombinant Rhodococcus erythropolis expressing the pyridoxamine-pyruvate aminotransferase gene derived from Mesorhizobium loti, the bioconversion rate is approximately 80% under the same conditions as pyridoxal production. Finally, in the bioconversion of pyridoxine to pyridoxamine through pyridoxal using recombinant Rhodococcus erythropolis coexpressing the genes for pyridoxine 4-oxidase and pyridoxamine-pyruvate aminotransferase, the bioconversion rate is approximately 75%. Reactor bioconversion using the Rhodococcus expression system, method evaluation and optimization, overview [Mesorhizobium japonicum]
Subunits: x * 42000, recombinant soluble enzyme, SDS-PAGE [Mesorhizobium japonicum]
pH optimum: 6.5 (in vivo, recombinant enzyme in Rhodococcus erythropolis cells) [Mesorhizobium japonicum]
pH range: 5.5-7.5 (over 50% of maximal activity within this range) [Mesorhizobium japonicum]
Temperature optimum: 30-35 °C (in vivo, recombinant enzyme in Rhodococcus erythropolis cells) [Mesorhizobium japonicum]
Temperature range: 25-40 °C (over 50% of maximal activity within this range) [Mesorhizobium japonicum]
Cloning: gene ppaT, functional recombinant expression of soluble enzyme in Rhodococcus erythropolis strain JCM3191, co-expression with pyridoxine 4-oxidase (PNO) from Mesorhizobium loti from gene pno [Mesorhizobium japonicum]
Application: synthesis (pyridoxamine production by bioconversion is generally preferable for environmental and energetic aspects compared to chemical synthesis. Pyridoxamine is produced from pyridoxine, a readily and economically available starting material, by bioconversion using a Rhodococcus expression system) [Mesorhizobium japonicum]
Names used: PPAT [Mesorhizobium japonicum]; pyridoxamine-pyruvate aminotransferase [Mesorhizobium japonicum]